MNXR200567: reaction in the MetaNetX namespace

Reaction: a lactone [side 1] = a lactone [side 2]
Mass and charge balanced. Transport between compartments.
Compounds:
- a lactone (MNXM1136368; metacycM:Lactones)

The same reaction in each source database:
- MetaCyc RXN0-7246: a lactone [inside] <=> a lactone [outside]
